Reaction: NADH (MNXM10) + H(+) (MNXM1) + 3-methylbenzaldehyde (MNXM4040) = 3-methylbenzyl alcohol (MNXM3486) + NAD(+) (MNXM8)
Mass and charge balanced.
Compounds:
- NADH (MNXM10; chebi:57945), C21H27N7O14P2, charge -2, SMILES NC(=O)C1=CN([C@@H]2O[C@H](COP(=O)([O-])OP(=O)([O-])OC[C@H]3O[C@@H](N4C=NC5=C4N=CN=C5N)[C@H](O)[C@@H]3O)[C@@H](O)[C@H]2O)C=CC1
- H(+) (MNXM1; mnx:PROTON), H, charge 1, SMILES [H+]
- 3-methylbenzaldehyde (MNXM4040; chebi:28476), C8H8O, charge 0, SMILES CC1=CC(C=O)=CC=C1
- 3-methylbenzyl alcohol (MNXM3486; chebi:27995), C8H10O, charge 0, SMILES CC1=CC=CC(CO)=C1
- NAD(+) (MNXM8; chebi:57540), C21H26N7O14P2, charge -1, SMILES NC(=O)C1=CC=C[N+]([C@@H]2O[C@H](COP(=O)([O-])OP(=O)([O-])OC[C@H]3O[C@@H](N4C=NC5=C4N=CN=C5N)[C@H](O)[C@@H]3O)[C@@H](O)[C@H]2O)=C1

The same reaction in each source database:
- BiGG: H+ + Nicotinamide adenine dinucleotide - reduced + 3-Methylbenzaldehyde = Nicotinamide adenine dinucleotide + 3-methylbenzyl alcohol
- KEGG: 3-Methylbenzyl alcohol + NAD+ <=> 3-Methylbenzaldehyde + NADH + H+
- MetaCyc: 3-methylbenzyl alcohol + NAD+ => H+ + 3-methylbenzaldehyde + NADH
- SABIO-RK: NAD+ + 3-Methylbenzyl alcohol = NADH + H+ + 3-Methylbenzaldehyde
- ModelSEED: NAD + 3-methylbenzylalcohol = NADH + H+ + m-Tolualdehyde

Names: Benzyl alcohol dehydrogenase; R05347; aldose reductase; aryl-alcohol dehydrogenase
EC numbers: 1.1.1.21 (aldose reductase); 1.1.1.90 (aryl-alcohol dehydrogenase)
Source identifiers: BiGG 3MBZALDH, KEGG R05347, MetaCyc RXN-8580, SABIO-RK 4953, ModelSEED rxn03649
MetaNetX MNXR94914
